Reaction: Undecaprenol (MNXM1368653) + ATP (MNXM3) = di-trans,octa-cis-undecaprenyl phosphate (MNXM1372532) + ADP (MNXM40333)
Not balanced or not checked.
Compounds:
- Undecaprenol (MNXM1368653; seedM:cpd01352), C56H92, charge 0, SMILES CC/C=C(\C)CC/C=C(\C)CC/C=C(\C)CC/C=C(\C)CC/C=C(\C)CC/C=C(\C)CC/C=C(\C)CC/C=C(\C)CC/C=C(\C)CC/C=C(\C)CCC=C(C)C
- ATP (MNXM3; chebi:30616), C10H12N5O13P3, charge -4, SMILES NC1=NC=NC2=C1N=CN2[C@@H]1O[C@H](COP(=O)([O-])OP(=O)([O-])OP(=O)([O-])[O-])[C@@H](O)[C@H]1O
- di-trans,octa-cis-undecaprenyl phosphate (MNXM1372532; chebi:60392), C55H89O4P, charge -2, SMILES CC(C)=CCC/C(C)=C/CC/C(C)=C/CC/C(C)=C\CC/C(C)=C\CC/C(C)=C\CC/C(C)=C\CC/C(C)=C\CC/C(C)=C\CC/C(C)=C\CC/C(C)=C\COP(=O)([O-])[O-]
- ADP (MNXM40333; chebi:456216), C10H12N5O10P2, charge -3, SMILES NC1=NC=NC2=C1N=CN2[C@@H]1O[C@H](COP(=O)([O-])OP(=O)([O-])[O-])[C@@H](O)[C@H]1O

The same reaction in each source database:
- ModelSEED: ATP + Undecaprenol = ADP + H+ + di-trans,poly-cis-Undecaprenyl phosphate

Names: undecaprenol kinase (reversible); UDCPKr

Source identifiers: ModelSEED rxn30545
MetaNetX MNXR179263
